Enzyme: cetraxate benzylesterase
EC 3.1.1.70
Class: Hydrolases > Acting on ester bonds > Carboxylic-ester hydrolases
Systematic name: cetraxate-benzyl-ester benzylhydrolase

## Reaction
cetraxate benzyl ester + H2O = cetraxate + benzyl alcohol

## Reactions in KEGG
Cetraxate benzyl ester + H2O <=> Cetraxate + Benzyl alcohol (R03612)

## Substrates
cetraxate benzyl ester; H2O

## Products
cetraxate; benzyl alcohol

## Comment
Acts on a number of benzyl esters of substituted phenyl propanoates, and on the benzyl esters of phenylalanine and tyrosine.

## History
EC 3.1.1.70 created 1992

## References
Kuroda H et al. Partial purification, and some properties and reactivities of cetraxate benzyl ester hydrochloride-hydrolyzing enzyme. Chem Pharm Bull (Tokyo) 37:2929-32 (1989) PMID:2632040
